Protein: CNN1 (calponin 1)
Species: Sus scrofa
Database: PhosphoSitePlus regulatory sites
Protein type: Actin-binding; Contractile; Motility/polarity/chemotaxis; Myosin-binding
UniProt: Q08092

Modified sites with a known effect (1):
- S175 phosphorylation: MGTNKFAsQQGMTAY | domain Calponin | function: activity, induced | note: Phosphorylation of calponin at S175 may play a role in vasoconstriction. | PMID 9851593
